7-cyano-7-deazaguanine biosynthesis in Bradyrhizobium diazoefficiens (strain JCM 10833 / BCRC 13528 / IAM 13628 / NBRC 14792 / USDA 110)

Class: Purine metabolism

Member: 7-cyano-7-deazaguanine synthase, gene queC (blr4495), UniProt Q89LP8, EC 6.3.4.20
  7-carboxy-7-carbaguanine + NH4(+) + 2 ATP => 7-cyano-7-carbaguanine + 2 AMP + 2 diphosphate + 2 H(+) [RHEA:27982]
  7-carboxy-7-carbaguanine + ATP + H(+) => 7-carboxyadenylyl-7-carbaguanine + diphosphate [RHEA:85175]
  7-carboxyadenylyl-7-carbaguanine + NH4(+) => 7-amido-7-carbaguanine + AMP + 2 H(+) [RHEA:85179]
  7-amido-7-carbaguanine + ATP => 7-iminomethyladenylyl-7-carbaguanine + diphosphate [RHEA:85183]
  7-iminomethyladenylyl-7-carbaguanine => 7-cyano-7-carbaguanine + AMP + H(+) [RHEA:85187]
  Cofactors: Zn(2+)
  Evidence for the pathway: by sequence model
Member: 7-carboxy-7-deazaguanine synthase, gene queE (bll2483), UniProt Q89SC0, EC 4.3.99.3
  6-carboxy-5,6,7,8-tetrahydropterin + H(+) = 7-carboxy-7-carbaguanine + NH4(+) [RHEA:27974]
  Cofactors: [4Fe-4S] cluster, S-adenosyl-L-methionine, Mg(2+)
  Function: Catalyzes the complex heterocyclic radical-mediated conversion of 6-carboxy-5,6,7,8-tetrahydropterin (CPH4) to 7-carboxy-7-deazaguanine (CDG), a step common to the biosynthetic pathways of all 7-deazapurine-containing compounds.
  Evidence for the pathway: by sequence model
